NGF processing

Organism: Homo sapiens
Source: Reactome R-HSA-167060; GO: nerve growth factor processing (GO:0032455)

All neurotrophins (NTs) are generated as pre-pro-neurotrophin precursors. The signal peptide is cleaved off as NT is associated with the endoplasmic reticulum (ER). The resulting pro-NT can form a homodimer spontaneously which then transits to the Golgi apparatus and then onto the trans-Golgi network (TGN). Resident protein convertases (PCs) can cleave off the pro-sequence and mature NT is is targeted to constitutively released vesicles. The pro-NT form can also be released to the extracellular region.
Evidence (PubMed): 12787574

Part of: Expression and Processing of Neurotrophins

Steps in order:

1. The signal peptide is excised from beta-NGF pre-pro-precursor
Equation: NGF(1-241) => NGF(19-241)
Location: endoplasmic reticulum lumen
Pre-pro- precursors of the neurotrophins NGF, BDNF, NT-3, NT-4/5 are synthesized in various cell types by endoplasmic reticulum (ER) attached ribosomes, leading to sequestration of the newly formed polypeptide chain into the ER. The mouse NGF gene gives rise to two major transcripts that contain NGF (12.5 kDa) at the C-terminus and differ by alternative splicing of an N-terminal exon, so that the large precursor (34 kDa) has 67 amino acids upstream of an internal signal peptide and the smaller precursor (27 kDa) has this signal peptide at its N-terminus. The transcript for the large precursor predominates in the submaxillary gland, whereas the transcript for the smaller precursor predominates in virtually all other tissues.
The signal peptide is cleaved off immediately after sequestration into the ER. Therefore, expression of either NGF transcript gives rise to an apparently identical intracellular glycosylated precursor formed by cleavage of the primary gene product after the signal peptide.
Leads to: step 2

2. pro-beta-NGF dimerizes
Equation: 2 NGF(19-241) => pro-beta-NGF homodimer
Location: endoplasmic reticulum lumen
The pro-neurotrophin (pro-NGF: 27 kDa) spontaneously forms stable, non-covalent dimers directly in the ER. The homodimer is associated by noncovalent forces, with an equilibrium dissociation constant of 10 pM. The neurotrophin pro- domain is important for proper folding and intracellular sorting. Heterodimers of different neurotrophin monomers can also be generated at the ER.
Where:
  pro-beta-NGF homodimer = complex of 2 NGF(19-241)
Leads to: step 3

3. pro-beta-NGF homodimer transits to the golgi apparatus
Equation: pro-beta-NGF homodimer [endoplasmic reticulum lumen] => pro-beta-NGF homodimer [Golgi lumen]
From the endoplasmic reticulum, the pro-neurotrophins transit to the golgi apparatus, most likely via intermediate non-clathrin-coated transport vesicles, and finally accumulate in the trans-golgi network (TGN). In the TGN, two different types of secretory vesicles can be generated and filled with neurotrophins: regulated and constitutive secretory vesicles.
Leads to: step 5, step 4
Leads on, in another pathway, to: beta-NGF dimer binds to TrkA receptor (in TRKA activation by NGF)

4. Part of pro-beta-NGF is processed to mature beta-NGF
Equation: pro-beta-NGF homodimer => mature beta-NGF homodimer
Location: Golgi lumen
Enzyme or catalyst: Subtilisin/kexin convertase (Calcium dependant), serine-type endopeptidase activity (EC 3.4.21.-)
The pro-neurotrophins are rapidly cleaved intra-cellularly by furin or the pro-protein convertases at a highly conserved site, to produce the mature protein of 12-14 kDa in size (mature NGF or beta-NGF: 12.5 kDa). Furin, PACE4 and PC7 belong to the constitutive secretory pathway; NEC1/PC1, NEC2/PC2, PC4 and PC5 are instead targeted to regulated secretory granules. Furin is expressed ubiquitously in all tissues, whereas NEC1 and NEC2 are the dominant pro-protein convertases in neurons. The mature neurotrophins can be stored within neurons and released extra-cellularly upon stimulation.
Cells, however, appear to have a limited capacity to process pro-neurotrophins, a capacity that may be exhausted when they are produced in excess (Matsumoto T et al, 2008). In this case, the proforms of NGF and BDNF are secreted and cleaved extracellularly by the serine protease plasmin and by selective matrix metalloproteinases (MMPs). The signalling capacities of pro-neurotrophins and mature neurotrophins are markedly different. The pro-neurotrophins are high affinity ligands for p75NTR and can induce p75NTR dependent apoptosis in cultured neurons with minimal activation of TRK receptor mediated differentiation or survival. The biological action of neurotrophins may thus be regulated by proteolytic cleavage, with proforms preferentially activating p75NTR to mediate apoptosis and mature forms activating TRK receptors to promote survival.
It is possible that pro-neurotrophins may somehow be released during development and eliminate neurons in a p75NTR dependent fashion. Substantial quantities of proNGF are found in the cerebrospinal fluid of adult rodents after brain injury, perhaps following NGF expression by inflammatory cells that may not efficiently process pro-neurotrophins. When proBDNF is added as recombinant protein, activation of p75NTR by proBDNF facilitates hippocampal long-term depression (LTD; Woo NH et al, 2005). However, it is unclear whether proBDNF plays any role in LTD under physiological conditions.
Where:
  mature beta-NGF homodimer = complex of 2 NGF
  Subtilisin/kexin convertase (Calcium dependant) = complex of Subtilisin/kexin-like convertase, Ca2+
  Subtilisin/kexin-like convertase = any of PCSK6, PCSK5(115-1860), furin
Evidence (PubMed): 18204444, 16025106, 8615794
Leads to: step 5

5. Pro-beta-NGF and mature beta-NGF are secreted
Equation: mature beta-NGF homodimer [Golgi lumen] + pro-beta-NGF homodimer [Golgi lumen] => mature beta-NGF homodimer [extracellular region] + pro-beta-NGF homodimer [extracellular region]
Both mature neurotrophin and pro-neurotrophin are released extracellularly and are biologically active. The precursor proNGF, instead of mNGF (mature NGF), is the molecular form preferentially released by neurons in an activity-dependent manner. Neurotrophins are secreted in low amounts from several tissues, mainly from target tissues of innervating neurons. In the nervous system, they are secreted by neurons, astrocytes and microglia. Neurotrophin secretion can be both constitutive and regulated. Constitutive release is observed in cells lacking a regulated pathway, and additional stimulus-dependent regulated secretion is evident in those cells where this route is available. Secretion is regulated by a number of stimuli, including neurotrophins themselves. In neurons, regulated secretion appears to be the prevalent pathway. NGF is secreted from the cell soma and the dendrites, while it is unclear whether it can also be secreted by axons. Constitutive secretion of NGF is observed only from the soma and the most proximal dendrites. Similar considerations hold for the other neurotrophins as well.
Evidence (PubMed): 12787574

Genes (4): FURIN, NGF, PCSK5, PCSK6